A KEGG ortholog group

Functional classification:
KEGG Orthology (KO) > Brite Hierarchies > Protein families: signaling and cellular processes > Transporters
KEGG Orthology (KO) > Brite Hierarchies > Protein families: signaling and cellular processes > Antimicrobial resistance genes
Transporters > Other transporters > Electrochemical potential-driven transporters
Antimicrobial resistance genes > Gene variants > Tetracycline resistance genes > Transporters

The ortholog described above: tetracycline resistance efflux pump
KEGG ortholog K18218
Symbol: tet35

Cross-references:
COG: COG1757

References:
Teo JW et al. Genetic determinants of tetracycline resistance in Vibrio harveyi. Antimicrob Agents Chemother 46:1038-45 (2002) PMID:11897587
